Organism: Haemophilus influenzae (strain ATCC 51907 / DSM 11121 / KW20 / Rd)

Sub-pathway: CTP from cytidine
Step 1 of 3: Uridine kinase, gene udk (HI_0132), UniProt P44533, EC 2.7.1.48
  uridine + ATP = UMP + ADP + H(+) [RHEA:16825]
  cytidine + ATP = CMP + ADP + H(+) [RHEA:24674]
  Location: Cytoplasm

Pathway: CTP biosynthesis via salvage pathway (pyrimidine metabolism) in Haemophilus influenzae (strain ATCC 51907 / DSM 11121 / KW20 / Rd).
